MNXR193128: reaction in the MetaNetX namespace

Reaction: NADH + 4-iminobutan-1-amine + H(+) = putrescine + NAD(+)
Mass and charge balanced.
Compounds:
- NADH (MNXM10; chebi:57945), C21H27N7O14P2, charge -2, SMILES NC(=O)C1=CN([C@@H]2O[C@H](COP(=O)([O-])OP(=O)([O-])OC[C@H]3O[C@@H](N4C=NC5=C4N=CN=C5N)[C@H](O)[C@@H]3O)[C@@H](O)[C@H]2O)C=CC1
- 4-iminobutan-1-amine (MNXM1132332; metacycM:CPD-23336), C4H12N2, charge 2, SMILES [NH2+]=CCCC[NH3+]
- H(+) (MNXM1; mnx:PROTON), H, charge 1, SMILES [H+]
- putrescine (MNXM118; chebi:326268), C4H14N2, charge 2, SMILES [NH3+]CCCC[NH3+]
- NAD(+) (MNXM8; chebi:57540), C21H26N7O14P2, charge -1, SMILES NC(=O)C1=CC=C[N+]([C@@H]2O[C@H](COP(=O)([O-])OP(=O)([O-])OC[C@H]3O[C@@H](N4C=NC5=C4N=CN=C5N)[C@H](O)[C@@H]3O)[C@@H](O)[C@H]2O)=C1

The same reaction in each source database:
- MetaCyc RXN-21435: putrescine + NAD+ => 4-iminobutan-1-amine + NADH + H+
